D-alanine biosynthesis in Deinococcus deserti (strain DSM 17065 / CIP 109153 / LMG 22923 / VCD115)

Class: Amino-acid biosynthesis

Sub-pathway: D-alanine from L-alanine
Step 1 of 1: Alanine racemase, gene alr (Deide_13250), UniProt C1CVP5, EC 5.1.1.1
  L-alanine = D-alanine [RHEA:20249]
  Cofactors: pyridoxal 5'-phosphate
  Function: Catalyzes the interconversion of L-alanine and D-alanine. May also act on other amino acids.
  Evidence for the pathway: by sequence model
